3-dehydroquinate synthase (gene AROB, UniProt Q5PLX2, HMDBP12943); also called DHQS

Organism: Salmonella enterica subsp. enterica serovar Paratyphi A str. ATCC 9150
EC: 4.2.3.4
Specific function: Catalyzes the conversion of 3-deoxy-D-arabino-heptulosonate 7-phosphate (DAHP) to dehydroquinate (DHQ).
Domains: DHQ_synthase (PF01761)

Associated metabolites:
D-Erythrose

Pathways:
Biosynthesis of amino acids (map01230); Biosynthesis of secondary metabolites (map01110); chorismate biosynthesis; Phenylalanine, tyrosine and tryptophan biosynthesis (map00400)

Gene Ontology:
Biological process: cellular amino acid biosynthetic process; aromatic amino acid family biosynthetic process; chorismate biosynthetic process
Cellular component: cytoplasm
Molecular function: nucleotide binding; metal ion binding; 3-dehydroquinate synthase activity

References:
PMID 15531882